CellML model, repository amarchand/noblenoble1984: noble_noble_1984

cardiac electrophysiology Sinoatrial Node sinoatrial node
This model has been curated by Penny Noble of Oxford University and is known to run in PCEnv and COR and reproduce the results published in the paper it is based on.
This file is a CellML description of the model described in the paper "A Model of Sino-Atrial Node Electrical Activity Based on a Modification of the DiFrancesco-Noble (1984) Equations" by D. Noble and S.J. Noble

Component membrane
  values: V = -60 millivolt, R = 8314.47 joule per kilomole kelvin, T = 310 kelvin, F = 96485.3 coulomb per mole, C = 0.006 microF
  RTONF = R * T / F
  Vprim = (-(i_f + i_K + i_K1 + i_Na_b + i_Ca_b + i_p + i_NaCa + i_Na + i_si)) / C
  d(V)/dtime = Vprim
Component hyperpolarising_activated_current
  values: g_f_Na = 6 microS, g_f_K = 6 microS, Km_f = 45 millimolar
  E_Na = RTONF * ln(Nao / Nai)
  E_K = RTONF * ln(Kc / Ki)
  i_fNa = y * Kc / (Kc + Km_f) * g_f_Na * (V - E_Na)
  i_fK = y * Kc / (Kc + Km_f) * g_f_K * (V - E_K)
  i_f = i_fNa + i_fK
Component hyperpolarising_activated_current_y_gate
  values: y = 0.007, delta_y = 1e-05 millivolt, speed_y = 2
  E0_y = V + 52
  alpha_y = 0.05 * exp((-0.067) * E0_y)
  beta_y = {2.5 if abs(E0_y) < delta_y; otherwise E0_y / (1 - 1 * exp((-0.2) * E0_y))}
  d(y)/dtime = speed_y * (alpha_y * (1 - y) - beta_y * y)
Component time_dependent_potassium_current
  values: i_K_max = 20 nanoA
  I_K = i_K_max * (Ki - Kc * exp((-V) / RTONF)) / 140
  i_K = x * I_K
Component time_dependent_potassium_current_x_gate
  values: x = 0.54, delta_x = 0.0001 millivolt
  E0_x = V + 22
  alpha_x = {2.5 if abs(E0_x) < delta_x; otherwise 0.5 * E0_x / (1 - exp((-E0_x) / 5))}
  beta_x = {2.5 if abs(E0_x) < delta_x; otherwise 0.178 * E0_x / (exp(E0_x / 15) - 1)}
  d(x)/dtime = alpha_x * (1 - x) - beta_x * x
Component time_independent_potassium_current
  values: g_K1 = 0.75 microS, Km_K1 = 10 millimolar
  i_K1 = g_K1 * Kc / (Kc + Km_K1) * (V - E_K) / (1 + exp((V + 10 - E_K) * 2 / RTONF))
Component sodium_background_current
  values: g_Nab = 0.07 microS
  i_Na_b = g_Nab * (V - E_Na)
Component calcium_background_current
  values: g_Cab = 0.01 microS
  E_Ca = 0.5 * RTONF * ln(Cao / Cai)
  i_Ca_b = g_Cab * (V - E_Ca)
Component sodium_potassium_pump
  values: I_p = 50 nanoA, K_mK = 1 millimolar, K_mNa = 40 millimolar
  i_p = I_p * Kc / (K_mK + Kc) * Nai / (K_mNa + Nai)
Component Na_Ca_exchanger
  values: n_NaCa = 3, K_NaCa = 0.002 nanoA, d_NaCa = 0.0001, gamma = 0.5
  i_NaCa = K_NaCa * (exp(gamma * (n_NaCa - 2) * V / RTONF) * Nai^n_NaCa * Cao - exp((gamma - 1) * (n_NaCa - 2) * V / RTONF) * Nao^n_NaCa * Cai) / ((1 + d_NaCa * (Cai * Nao^n_NaCa + Cao * Nai^n_NaCa)) * (1 + Cai / 0.0069))
Component fast_sodium_current
  values: g_Na = 1.25 microS
  E_mh = RTONF * ln((Nao + 0.12 * Kc) / (Nai + 0.12 * Ki))
  i_Na = g_Na * m^3 * h * (V - E_mh)
Component fast_sodium_current_m_gate
  values: m = 0.076, delta_m = 1e-05 millivolt
  E0_m = V + 41
  alpha_m = {2000 if abs(E0_m) < delta_m; otherwise 200 * E0_m / (1 - exp((-0.1) * E0_m))}
  beta_m = 8000 * exp((-0.056) * (V + 66))
  d(m)/dtime = alpha_m * (1 - m) - beta_m * m
Component fast_sodium_current_h_gate
  values: h = 0.015
  alpha_h = 20 * exp((-0.125) * (V + 75))
  beta_h = 2000 / (320 * exp((-0.1) * (V + 75)) + 1)
  d(h)/dtime = alpha_h * (1 - h) - beta_h * h
Component second_inward_current
  values: P_si = 8 nanoA per millimolar
  i_siCa = 4 * P_si * (V - 50) / (RTONF * (1 - exp((-1) * (V - 50) * 2 / RTONF))) * (Cai * exp(100 / RTONF) - Cao * exp((-2) * (V - 50) / RTONF)) * d * f * f2
  i_siK = 0.01 * P_si * (V - 50) / (RTONF * (1 - exp((-1) * (V - 50) / RTONF))) * (Ki * exp(50 / RTONF) - Kc * exp((-1) * (V - 50) / RTONF)) * d * f * f2
  i_siNa = 0.01 * P_si * (V - 50) / (RTONF * (1 - exp((-1) * (V - 50) / RTONF))) * (Nai * exp(50 / RTONF) - Nao * exp((-1) * (V - 50) / RTONF)) * d * f * f2
  i_si = i_siCa + i_siK + i_siNa
Component second_inward_current_d_gate
  values: d = 0.0011, delta_d = 0.0001 millivolt
  E0_d = V + 24 - 5
  alpha_d = {120 if abs(E0_d) < delta_d; otherwise 30 * E0_d / (1 - exp((-1) * E0_d / 4))}
  beta_d = {120 if abs(E0_d) < delta_d; otherwise 12 * E0_d / (exp(E0_d / 10) - 1)}
  d(d)/dtime = alpha_d * (1 - d) - beta_d * d
Component second_inward_current_f_gate
  values: f = 0.785, delta_f = 0.0001 millivolt
  E0_f = V + 34
  alpha_f = {25 if abs(E0_f) < delta_f; otherwise 6.25 * E0_f / (exp(E0_f / 4) - 1)}
  beta_f = 50 / (1 + exp((-1) * (V + 34) / 4))
  d(f)/dtime = alpha_f * (1 - f) - beta_f * f
Component second_inward_current_f2_gate
  values: f2 = 0.785, alpha_f2 = 10 per second, K_mf2 = 0.0005 millimolar
  beta_f2 = Cai * alpha_f2 / K_mf2
  d(f2)/dtime = alpha_f2 - f2 * (alpha_f2 + beta_f2)
Component extracellular_sodium_concentration
  values: Nao = 140 millimolar
Component intracellular_sodium_concentration
  values: Nai = 7.5 millimolar, radius = 0.08 micrometre, length = 0.08 micrometre, V_e_ratio = 0.1
  V_Cell = 3.14159 * radius^2 * length
  Vi = V_Cell * (1 - V_e_ratio)
  d(Nai)/dtime = (-1) * (i_Na + i_Na_b + i_fNa + i_siNa + i_p * 3 + i_NaCa * n_NaCa / (n_NaCa - 2)) / (1 * Vi * F)
Component extracellular_calcium_concentration
  values: Cao = 2 millimolar
Component intracellular_calcium_concentration
  values: Cai = 5.8e-05 millimolar, Ca_up = 1.98 millimolar, Ca_rel = 0.55 millimolar, Ca_up_max = 5 millimolar, K_mCa = 0.002 millimolar, p = 0.785, tau_up = 0.005 second, tau_rep = 0.2 second, tau_rel = 0.01 second, rCa = 2
  i_up = 2 * 1 * Vi * F / (1 * tau_up * Ca_up_max) * Cai * (Ca_up_max - Ca_up)
  i_tr = 2 * 1 * V_rel * F / (1 * tau_rep) * p * (Ca_up - Ca_rel)
  E0_p = V + 34 - (-30)
  alpha_p = 0.625 * E0_p / (exp(E0_p / 4) - 1)
  beta_p = 5 / (1 + exp((-1) * E0_p / 4))
  i_rel = 2 * 1 * V_rel * F / (1 * tau_rel) * Ca_rel * Cai^rCa / (Cai^rCa + K_mCa^rCa)
  d(p)/dtime = alpha_p * (1 - p) - beta_p * p
  d(Ca_up)/dtime = 1 * (i_up - i_tr) / (2 * 1 * V_up * F)
  V_up = Vi * 0.05
  d(Ca_rel)/dtime = 1 * (i_tr - i_rel) / (2 * 1 * V_rel * F)
  V_rel = Vi * 0.02
  d(Cai)/dtime = (-1) * (i_siCa + i_Ca_b - 2 * i_NaCa / (n_NaCa - 2) - i_rel + i_up) / (2 * 1 * Vi * F)
Component extracellular_potassium_concentration
  values: Kc = 3 millimolar, V_e = 0.00016077 micrometre3, Kb = 3 millimolar, pf = 1 per second
  i_mK = i_K1 + i_K + i_fK + i_siK - 2 * i_p
  d(Kc)/dtime = (-pf) * (Kc - Kb) + 1 * i_mK / (1 * V_e * F)
Component intracellular_potassium_concentration
  values: Ki = 140 millimolar
  d(Ki)/dtime = (-1) * i_mK / (1 * Vi * F)